Prmt3, protein arginine methyltransferase 3 (Macaca mulatta)

Lipid-related gene in the LIPID MAPS Proteome Database (LMP012834). Gene ID 89820. UniProt O70467.

Synonyms: Hrmt1l3;
Alternate names: protein arginine N-methyltransferase 3; heterogeneous nuclear ribonucleoprotein methyltransferase-like 3; heterogeneous nuclear ribonucleoprotein methyltransferase-like protein 3; protein arginine N-methyltransferase 3(hnRNP methyltransferase S. cerevisiae)-like 3;
Map Location: 1q22
EC Number: 2.1.1.-
Summary: catalyzes the asymmetric NG, NG-dimethylation of arginine residues [RGD, Feb 2006]